EC 3.1.4.56: 7,8-dihydroneopterin 2',3'-cyclic phosphate phosphodiesterase

Class: Hydrolases (EC 3.-.-.-) > Acting on ester bonds (EC 3.1.-.-) > Phosphoric diester hydrolases (EC 3.1.4.-)
Reaction catalysed:
- 7,8-dihydroneopterin 2',3'-cyclic phosphate + H2O = 7,8-dihydroneopterin 3'-phosphate + H(+)
- 7,8-dihydroneopterin 2',3'-cyclic phosphate + H2O = 7,8-dihydroneopterin 2'-phosphate + H(+)
Rhea reactions: 7,8-dihydroneopterin 2',3'-cyclic phosphate + H2O = 7,8-dihydroneopterin 3'-phosphate + H(+) (RHEA:35799); 7,8-dihydroneopterin 2',3'-cyclic phosphate + H2O = 7,8-dihydroneopterin 2'-phosphate + H(+) (RHEA:35803)
Comments:
- Hydrolyzes 7,8-dihydroneopterin 2',3'-cyclic phosphate, a step in tetrahydromethanopterin biosynthesis.
- In vitro the enzyme forms 7,8-dihydroneopterin 2'-phosphate and 7,8-dihydroneopterin 3'-phosphate at a ratio of 4:1.
Cofactors recorded on its proteins: Fe(2+) (1), Zn(2+) (1)
Pathways recorded on its proteins:
- Cofactor biosynthesis; 5,6,7,8-tetrahydromethanopterin biosynthesis (1)

Swiss-Prot proteins (1 in 1 organisms):
- Methanocaldococcus jannaschii (strain ATCC 43067 / DSM 2661 / JAL-1 / JCM 10045 / NBRC 100440) (Methanococcus jannaschii): mptB (Q58247)
